The mevalonate pathway-mutp53 positive-feedback loop and statin’s inhibitory effects on this loop and cancer progression
The interplay between mutant p53 and the mevalonate pathway. Alejandro Parrales, et al. Cell Death Differ. 2018 Mar;25(3):460-470. PMC5864191, F3

The mevalonate pathway-mutp53 positive-feedback loop and statin’s inhibitory effects on this loop and cancer progression. Cancer cells expressing mutp53 have increased expression of the mevalonate pathway enzymes due to the mutp53-SREBP2 interaction, leading to enhanced activity of the mevalonate pathway. Activated mevalonate pathway increases the levels of MVP, leading to mutp53 stabilization (positive-feedback loop) and also promotes prenylation of Ras and Rho proteins, accelerating cancer progression. Thus, the mevalonate pathway promotes cancer progression by increasing activities of oncogenic proteins mutp53, Ras, and Rho (left). Inhibition of the mevalonate pathway activity by statins reduces MVP levels and protein prenylation of Ras and Rho, which in turn induces mutp53 degradation and decreases activities of Ras and Rho, thus inhibiting cancer progression (right).
